A pathway in Saccharomyces cerevisiae.

Interactions (the order is not curated; it follows the arrows of the diagram):
1. Oxaloacetic acid => L-aspartate + 2-oxoglutarate (catalysed by (AAT1, AAT2))
2. L-aspartate => L-asparagine + (pyrophosphate, L-glutamate, AMP) (catalysed by (ASN2, ASN1))

Genes and proteins (4): AAT1, ASN2, AAT2, ASN1

Metabolites: L-asparagine, L-aspartate, Oxaloacetic acid, pyrophosphate, ATP, H₂O, L-glutamate, 2-oxoglutarate, AMP, L-glutamine

Pathway name: Asparagine biosynthesis
Organism: Saccharomyces cerevisiae. WikiPathways WP67.
Classified as: asparagine metabolic pathway; classic metabolic pathway

The precursor to asparagine is oxaloacetate, which the AAT enzyme converts to aspartate by transferring the amino group from glutamate to oxaloacetate, producing α-ketoglutarate and aspartate. The enzyme ASN produces asparagine, AMP, glutamate, and pyrophosphate from aspartate, glutamine, and ATP.

Description adapted from Wikipedia.

Literature for components:
- ASN2: PMID 30670751
References:
- L-asparagine biosynthesis I YeastPathways. URL https://pathway.yeastgenome.org/YEAST/NEW-IMAGE?type=PATHWAY&object=ASPARAGINE-BIOSYNTHESIS-1
- Lam HM et al. (1998) Reciprocal regulation of distinct asparagine synthetase genes by light and metabolites in Arabidopsis thaliana. Plant J. PMID 9881155
- Noree C et al. (2019) Saccharomyces cerevisiae ASN1 and ASN2 are asparagine synthetase paralogs that have diverged in their ability to polymerize in response to nutrient stress. Sci Rep. PMID 30670751